Biosynthesis/ acquisition of aromatic amino acids

Organism: Bacillus subtilis 168
Source: SubtiWiki functional category

Parent categories: Metabolism > Amino acid/ nitrogen metabolism > Biosynthesis/ acquisition of amino acids

Genes and their functions:
- aroA (BSU_29750): biosynthesis of aromatic amino acids
   product: 3-deoxy-D-arabino-heptulosonate 7-phosphate synthase /
   EC: 2.5.1.54
   reaction: D-erythrose 4-phosphate + H2O + phosphoenolpyruvate => 7-phospho-2-dehydro-3-deoxy-D-arabino-heptonate + phosphate (according to UniProt); chorismate => prephenate (according to UniProt)
   effectors: subject to feedback inhibition [PMID 19258532]
   modification: phosphorylation on Ser-2 [PMID 17218307]; phosphorylation on Thr-4 [PMID 17726680]; phosphorylated on Arg-45 and Arg-301 [PMID 22517742]; Cys126 is S-bacillithiolated by NaOCl stress in B. subtilis and other Bacillus species [PMID 22938038]
- aroB (BSU_22700): biosynthesis of aromatic amino acids
   product: 3-dehydroquinate synthase
   EC: 4.2.3.4
   reaction: 7-phospho-2-dehydro-3-deoxy-D-arabino-heptonate => 3-dehydroquinate + phosphate (according to UniProt)
   localization: cytoplasm (according to Swiss-Prot)
- aroC (BSU_23080): biosynthesis of aromatic amino acids
   product: 3-dehydroquinate dehydratase
   EC: 4.2.1.10
   reaction: 3-dehydroquinate => 3-dehydroshikimate + H2O (according to UniProt)
- aroD (BSU_25660): biosynthesis of aromatic amino acids
   product: shikimate dehydrogenase
   EC: 1.1.1.25
   reaction: NADP+ + shikimate => 3-dehydroshikimate + H+ + NADPH (according UniProt)
- aroE (BSU_22600): biosynthesis of aromatic amino acids
   product: 5-enolpyruvyl-shikimate-3-phosphate (EPSP) synthase
   EC: 2.5.1.19
   reaction: 3-phosphoshikimate + phosphoenolpyruvate => 5-O-(1-carboxyvinyl)-3-phosphoshikimate + phosphate (according to UniProt)
   effectors: inhibited by glyphosate [PMID 30666812]
   essential: yes
- aroF (BSU_22710): biosynthesis of aromatic amino acids
   product: chorismate synthase
   EC: 4.2.3.5
   reaction: 5-O-(1-carboxyvinyl)-3-phosphoshikimate => chorismate + phosphate (according to UniProt)
   cofactors: FAD (according to UniProt)
   modification: phosphorylated on Arg-127 [PMID 22517742]
   localization: cytoplasm (according to Swiss-Prot)
   essential: yes
- aroH (BSU_22690): biosynthesis of aromatic amino acids
   product: chorismate mutase (isozymes 1 and 2)
   EC: 5.4.99.5
   reaction: Chorismate => prephenate (according to UniProt)
- aroK (BSU_03150): biosynthesis of aromatic amino acids
   product: shikimate kinase
   EC: 2.7.1.71
   reaction: ATP + shikimate => ADP + shikimate 3-phosphate (according to UniProt)
   localization: cytoplasm (according to Swiss-Prot)
   essential: yes
- hisC (BSU_22620): biosynthesis of histidine and of aromatic amino acids
   product: histidinol-phosphate aminotransferase / tyrosine and phenylalanine aminotransferase
   EC: 2.6.1.9
   reaction: 2-oxoglutarate + L-histidinol phosphate => 3-(imidazol-4-yl)-2-oxopropyl phosphate + L-glutamate (according to UniProt)
   cofactors: PLP (according to UniProt)
- mtrB (BSU_22770): regulation of tryptophan biosynthesis(and translation) attenuation in the trp operon;repression of the folate operon
   product: tryptophan operon RNA-binding attenuation protein (TRAP)
   effectors: binding of tryptophan results RNA binding and thus in transcription termination
- pabA (BSU_00750): biosynthesis of folate and tryptophan
   product: para-aminobenzoate synthase (subunit B)/ anthranilate synthase (subunit II) glutamine amidotransferase (subunit B) and anthranilate synthase (subunit II)
   EC: 2.6.1.85
   reaction: chorismate + L-glutamine => anthranilate + pyruvate + L-glutamate (according to UniProt)
- pheA (BSU_27900): biosynthesis of phenylalanine
   product: prephenate dehydratase
   EC: 4.2.1.51
   reaction: H+ + prephenate => 3-phenylpyruvate + CO2 + H2O (according to UniProt)
   effectors: subject to feedback inhibtion by phenylalanine [PMID 4956345]
- rtpA (BSU_02530): regulation of tryptophan biosynthesis
   product: anti-TRAP
   cofactors: Zn2+ [PMID 39035014]
   localization: cytoplasm (according to Swiss-Prot)
- trpA (BSU_22630): biosynthesis of tryptophan
   product: tryptophan synthase (alpha subunit)
   EC: 4.2.1.20
   reaction: (1S,2R)-1-C-(indol-3-yl)glycerol 3-phosphate + L-serine => D-glyceraldehyde 3-phosphate + H2O + L-tryptophan (according to UniProt)
- trpB (BSU_22640): biosynthesis of tryptophan
   product: tryptophan synthase (beta subunit)
   EC: 4.2.1.20
   reaction: (1S,2R)-1-C-(indol-3-yl)glycerol 3-phosphate + L-serine => D-glyceraldehyde 3-phosphate + H2O + L-tryptophan (according to UniProt)
   cofactors: PLP (according to UniProt)
- trpC (BSU_22660): biosynthesis of tryptophan
   product: indole-3-glycerol-phosphate synthase
   EC: 4.1.1.48
   reaction: 1-(2-carboxyphenylamino)-1-deoxy-D-ribulose 5-phosphate + H+ => (1S,2R)-1-C-(indol-3-yl)glycerol 3-phosphate + CO2 + H2O (according to UniProt)
- trpD (BSU_22670): biosynthesis of tryptophan
   product: anthranilate phosphoribosyltransferase
   EC: 2.4.2.18
   reaction: diphosphate + N-(5-phospho-β-D-ribosyl)anthranilate => 5-phospho-α-D-ribose 1-diphosphate + anthranilate (according to UniProt)
- trpE (BSU_22680): biosynthesis of tryptophan
   product: anthranilate synthase (subunit I)
   EC: 4.1.3.27
   reaction: chorismate + L-glutamine => anthranilate + H+ + L-glutamate + pyruvate (according to UniProt)
   effectors: subject to feedback inhibtion by tryptophan [PMID 4956345]
- trpF (BSU_22650): biosynthesis of tryptophan
   product: phosphoribosylanthranilate isomerase
   EC: 5.3.1.24
   reaction: N-(5-phospho-β-D-ribosyl)anthranilate => 1-(2-carboxyphenylamino)-1-deoxy-D-ribulose 5-phosphate (according to UniProt)
- trpP (BSU_10010): tryptophan uptake
   product: S protein of tryptophan ECF transporter
   localization: cell membrane (according to UniProt)
- tyrA (BSU_22610): biosynthesis of tyrosine
   product: prephenate dehydrogenase
   EC: 1.3.1.12
   reaction: Prephenate + NAD+ => 4-hydroxyphenylpyruvate + CO2 + NADH (according to UniProt)
   cofactors: NAD+ (according to UniProt)
   effectors: subject to feedback inhibition by tyrosine [PMID 4956345]
